potassium oxonate
Rattus norvegicus, Comparative Toxicogenomics Database, MeSH C489337

Interactions in context:
- eupatilin inhibits the reaction [[potassium oxonate co-treated with Hypoxanthine] results in decreased expression of ABCG2 protein] (PMID 38052408)
- [potassium oxonate co-treated with Hypoxanthine] results in decreased expression of ABCG2 protein (PMID 38052408)
- Allopurinol inhibits the reaction [[potassium oxonate co-treated with Hypoxanthine] results in increased secretion of IL1B protein] (PMID 38052408)
- eupatilin inhibits the reaction [[potassium oxonate co-treated with Hypoxanthine] results in increased secretion of IL1B protein] (PMID 38052408)
- [Inosine Monophosphate co-treated with potassium oxonate] inhibits the reaction [Trinitrobenzenesulfonic Acid results in increased expression of IL1B protein] (PMID 20868668)
- [potassium oxonate co-treated with Hypoxanthine] results in increased secretion of IL1B protein (PMID 38052408)
- potassium oxonate inhibits the reaction [Trinitrobenzenesulfonic Acid results in increased expression of IL1B protein] (PMID 20868668)
- Allopurinol inhibits the reaction [[potassium oxonate co-treated with Hypoxanthine] results in increased secretion of IL6 protein] (PMID 38052408)
- eupatilin inhibits the reaction [[potassium oxonate co-treated with Hypoxanthine] results in increased secretion of IL6 protein] (PMID 38052408)
- [potassium oxonate co-treated with Hypoxanthine] results in increased secretion of IL6 protein (PMID 38052408)
- [potassium oxonate co-treated with Inosine Monophosphate] inhibits the reaction [Trinitrobenzenesulfonic Acid results in increased activity of MPO protein] (PMID 20868668)
- potassium oxonate inhibits the reaction [Trinitrobenzenesulfonic Acid results in increased activity of MPO protein] (PMID 20868668)
- eupatilin inhibits the reaction [[potassium oxonate co-treated with Hypoxanthine] results in increased expression of SLC2A12 protein] (PMID 38052408)
- [potassium oxonate co-treated with Hypoxanthine] results in increased expression of SLC2A12 protein (PMID 38052408)
- eupatilin inhibits the reaction [[potassium oxonate co-treated with Hypoxanthine] results in increased expression of SLC2A9 protein] (PMID 38052408)
- [potassium oxonate co-treated with Hypoxanthine] results in increased expression of SLC2A9 protein (PMID 38052408)
- [Inosine Monophosphate co-treated with potassium oxonate] inhibits the reaction [Trinitrobenzenesulfonic Acid results in increased expression of TNF protein] (PMID 20868668)
- potassium oxonate inhibits the reaction [Trinitrobenzenesulfonic Acid results in increased expression of TNF protein] (PMID 20868668)

Effects on cell and tissue processes:
- Allopurinol inhibits the reaction [[potassium oxonate co-treated with Hypoxanthine] results in increased adenosine deaminase activity], in Liver, Blood, Serum (PMID 38052408)
- eupatilin inhibits the reaction [[potassium oxonate co-treated with Hypoxanthine] results in increased adenosine deaminase activity], in Liver, Blood, Serum (PMID 38052408)
- [potassium oxonate co-treated with Hypoxanthine] results in increased adenosine deaminase activity, in Liver, Blood, Serum (PMID 38052408)
- [[potassium oxonate co-treated with Hypoxanthine] results in increased adenosine deaminase activity] which results in increased urate biosynthetic process, in Liver, Blood, Serum (PMID 38052408)
- Allopurinol inhibits the reaction [[potassium oxonate co-treated with Hypoxanthine] results in decreased catalase activity], in Kidney (PMID 38052408)
- eupatilin inhibits the reaction [[potassium oxonate co-treated with Hypoxanthine] results in decreased catalase activity], in Kidney (PMID 38052408)
- [potassium oxonate co-treated with Hypoxanthine] results in decreased catalase activity, in Kidney (PMID 38052408)
- [potassium oxonate co-treated with Inosine Monophosphate] inhibits the reaction [Trinitrobenzenesulfonic Acid results in increased lipid catabolic process], in Colon (PMID 20868668)
- potassium oxonate inhibits the reaction [Trinitrobenzenesulfonic Acid results in increased lipid catabolic process], in Colon (PMID 20868668)
- Allopurinol inhibits the reaction [[potassium oxonate co-treated with Hypoxanthine] results in increased negative regulation of glutathione biosynthetic process], in Kidney (PMID 38052408)
- eupatilin inhibits the reaction [[potassium oxonate co-treated with Hypoxanthine] results in increased negative regulation of glutathione biosynthetic process], in Kidney (PMID 38052408)
- [potassium oxonate co-treated with Hypoxanthine] results in increased negative regulation of glutathione biosynthetic process, in Kidney (PMID 38052408)
- Allopurinol inhibits the reaction [[potassium oxonate co-treated with Hypoxanthine] results in increased negative regulation of superoxide dismutase activity], in Kidney (PMID 38052408)
- eupatilin inhibits the reaction [[potassium oxonate co-treated with Hypoxanthine] results in increased negative regulation of superoxide dismutase activity], in Kidney (PMID 38052408)
- [potassium oxonate co-treated with Hypoxanthine] results in increased negative regulation of superoxide dismutase activity, in Kidney (PMID 38052408)
- Allopurinol inhibits the reaction [[potassium oxonate co-treated with Hypoxanthine] results in increased positive regulation of lipid catabolic process], in Kidney (PMID 38052408)
- eupatilin inhibits the reaction [[potassium oxonate co-treated with Hypoxanthine] results in increased positive regulation of lipid catabolic process], in Kidney (PMID 38052408)
- [potassium oxonate co-treated with Hypoxanthine] results in increased positive regulation of lipid catabolic process, in Kidney (PMID 38052408)
- Allopurinol inhibits the reaction [[potassium oxonate co-treated with Hypoxanthine] results in increased urate biosynthetic process], in Blood, Serum (PMID 38052408)
- eupatilin inhibits the reaction [[potassium oxonate co-treated with Hypoxanthine] results in increased urate biosynthetic process], in Blood, Serum (PMID 38052408)
- [potassium oxonate co-treated with Hypoxanthine] results in increased urate biosynthetic process, in Blood, Serum (PMID 38052408)
- [[potassium oxonate co-treated with Hypoxanthine] results in increased xanthine oxidase activity] which results in increased urate biosynthetic process, in Liver, Blood, Serum (PMID 38052408)
- Allopurinol inhibits the reaction [[potassium oxonate co-treated with Hypoxanthine] results in increased xanthine oxidase activity], in Liver, Blood, Serum (PMID 38052408)
- eupatilin inhibits the reaction [[potassium oxonate co-treated with Hypoxanthine] results in increased xanthine oxidase activity], in Liver, Blood, Serum (PMID 38052408)
- [potassium oxonate co-treated with Hypoxanthine] results in increased xanthine oxidase activity, in Liver, Blood, Serum (PMID 38052408)
